COG2-COG3-COG4 subcomplex

Organism: Homo sapiens

Subunits:
Conserved oligomeric Golgi complex subunit 2 (COG2, UniProt Q14746). Required for normal Golgi morphology and function.
Conserved oligomeric Golgi complex subunit 3 (COG3, UniProt Q96JB2). Involved in ER-Golgi transport.
Conserved oligomeric Golgi complex subunit 4 (COG4, UniProt Q9H9E3). Required for normal Golgi function. Plays a role in SNARE-pin assembly and Golgi-to-ER retrograde transport via its interaction with SCFD1.